Organism: Homo sapiens
Source: CORUM
Cell line: HCC1143 cells
Purification: anti tag coimmunoprecipitation; molecular sieving
Reference: PMID 15985610

Subunits (8):
- ACTL6A (actin like 6A): Actin-like protein 6A
- ARID2 (AT-rich interaction domain 2): AT-rich interactive domain-containing protein 2
- SMARCA4 (SWI/SNF related BAF chromatin remodeling complex subunit ATPase 4): Transcription activator BRG1
- SMARCB1 (SWI/SNF related BAF chromatin remodeling complex subunit B1): SWI/SNF-related matrix-associated actin-dependent regulator of chromatin subfamily B member 1
- SMARCC1 (SWI/SNF related BAF chromatin remodeling complex subunit C1): SWI/SNF complex subunit SMARCC1
- SMARCC2 (SWI/SNF related BAF chromatin remodeling complex subunit C2): SWI/SNF complex subunit SMARCC2
- SMARCD1 (SWI/SNF related BAF chromatin remodeling complex subunit D1): SWI/SNF-related matrix-associated actin-dependent regulator of chromatin subfamily D member 1
- SMARCE1 (SWI/SNF related BAF chromatin remodeling complex subunit E1): SWI/SNF-related matrix-associated actin-dependent regulator of chromatin subfamily E member 1

Complex: PBAF complex, BAF200-specific
BAF200 forms a complex in the absence of BAF180 in HCC1143 cells. This PBAF compex has all the components as the PBAF from HeLa cells it lacks BAF180. Instead, it contains a novel, up to now uncharacterized polypeptide with similar molecular weight as BAF180.
Synonyms: Polybromo- and BAF containing complex (9 subunits); SWI/SNF complex B
Functions: DNA binding; nucleus; chromosome; DNA topological change; hormone-mediated signaling pathway; positive regulation of DNA-templated transcription; chromosome organization
